SNX17 (sorting nexin 17)
Signalling relations curated in SPIKE. Organism: Homo sapiens.

Interacts with: NCK1 [PMID 17474147]; SKIL (Y2H) [PMID 15231748]; ABL1 [PMID 17474147]; CRK [PMID 17474147]; SLK [PMID 17474147]; AHSA1 [PMID 17474147]; SRC [PMID 17474147]; GRB2 [PMID 17474147]; FYN [PMID 17474147]; PLCG1 [PMID 17474147]; MTTP [PMID 17474147]; NCOA1 [PMID 17474147]; PIK3R1 [PMID 17474147]